Evolving View of Uremic Toxicity
The Evolving View of Uremic Toxicity. Bjorn Meijers, et al. Toxins (Basel). 2022 Apr;14(4):274. PMC9031373, F3

From Vogeley, C. Int. J. Mol. Sci. 2019, 20, 6005. AHR-dependent signaling pathways. In its inactive state, AHR is part of a multiprotein complex consisting of different chaperone molecules and, possibly, tyrosine kinase c-Src. Upon ligand binding, the complex dissociates and AHR translocates into the nucleus, where it dimerizes with ARNT to form a transcriptionally active complex and induces the expression of target genes, for instance encoding CYP1 cytochrome p450 isoforms. In addition to this canonical signaling pathway, the ligand-driven dissociation of the cytosolic AHR multiportion complex stimulates c-Src activity, which is followed by activation of EGFR and downstream MAPK mitogen activated protein kinase signaling, resulting in the transcriptional induction of another set of genes, such as cyclooxygenase-2 (COX-2).

Possible Homo sapiens genes, matched automatically to the figure's text: AHR, ARNT, EGFR
